DLGAP1: pathway-derived functional interactions
Reactome functional interaction network. Organism: Homo sapiens.

- DLGAP1 is functionally linked, without direction, to [same complex, shared input] DBNL, DLG2, DLG3, DLG4, GRM1, GRM5, HOMER1, HOMER2, HOMER3, NLGN1, NLGN2, NLGN3, NLGN4X, NLGN4Y, NRXN1, NRXN2, NRXN3, SHANK1, SHANK2, SHANK3.